THI11 (SGD:S000003917)
GO-CAM causal activity model. Organism: Saccharomyces cerevisiae S288C.

Annotated activities:
- THI11 acts in thiamine biosynthetic process [PMID 12777485]
- THI11 has no recorded molecular function [GO_REF:0000015]
Other statements:
- THI11 has no recorded location [GO_REF:0000015]